MNXR170945: reaction in the MetaNetX namespace

Reaction: reduced [NADPH--hemoprotein reductase] + O2 + 7-deoxyloganetic alcohol = oxidized [NADPH--hemoprotein reductase] + 7-deoxyloganetic aldehyde + 2 H2O
Not balanced or not checked.
Compounds:
- reduced [NADPH--hemoprotein reductase] (MNXM1090405; rheaG:11964)
- O2 (MNXM735438; chebi:15379), O2, charge 0, SMILES O=O
- 7-deoxyloganetic alcohol (MNXM746645; chebi:141988), C10H16O3, charge 0, SMILES C[C@H]1CC[C@@H]2C(CO)=CO[C@@H](O)[C@@H]21
- oxidized [NADPH--hemoprotein reductase] (MNXM1090406; rheaG:11965)
- 7-deoxyloganetic aldehyde (MNXM738963; chebi:141989), C10H14O3, charge 0, SMILES C[C@H]1CC[C@@H]2C(C=O)=CO[C@@H](O)[C@@H]21
- H2O (WATER; mnx:WATER), H2O, charge 0, SMILES [H]O[H]

The same reaction in each source database:
- Rhea 57568: 7-deoxyloganetic alcohol + reduced [NADPH--hemoprotein reductase] + O2 = 7-deoxyloganetic aldehyde + oxidized [NADPH--hemoprotein reductase] + 2 H2O + H(+)
